Relations of Homo sapiens LRRC40 in Comparative Toxicogenomics Database, through Pathway Commons
Gene-to-gene relations here were derived automatically, often by joining two papers through a shared chemical. They need not mean that one gene acts on the other.

LRRC40 has its expression controlled by FGF2 [PMID 37664457].
LRRC40 has its state changed by OGA.
LRRC40 is affected by (-)-epigallocatechin 3-gallate [PMID 22079256]; 2,2',4,4'-Tetrabromodiphenyl ether [PMID 31675489]; 2,4,6-tribromophenol [PMID 31675489]; 2,4-dibromophenyl 2,4,6-tribromophenyl ether [PMID 31675489]; 3,3',5,5'-tetrabromobisphenol A [PMID 31675489]; 4,4'-sulfonyldiphenol [PMID 31601247]; Resveratrol [PMID 23557933]; aflatoxin B1 [PMID 30157460]; aflatoxin M1 [PMID 30928695]; all-trans-retinoic acid [PMID 33167477]; aristolochic acid A [PMID 33212167]; bisphenol A [PMID 31675489]; copper(II) sulfate [PMID 19549813]; cyclosporin A [PMID 20106945]; decabromodiphenyl ether [PMID 31675489]; dicrotophos [PMID 28302478]; doxorubicin [PMID 29803840]; enzyme inhibitor [PMID 23301498]; folic acid [PMID 21867686]; formaldehyde [PMID 23649840]; hydralazine [PMID 17183730]; ivermectin [PMID 32959892]; methyl methanesulfonate [PMID 23649840]; methylparaben [PMID 31745603]; paracetamol [PMID 21420995].
LRRC40 is affected by perfluorooctane-1-sulfonic acid [PMID 27153767, 37528559]; potassium chromate [PMID 22079256]; ribonucleotide; urethane [PMID 28818685]; valproic acid [PMID 17183730, 37505509].